NOTCH2: innate immunity interactions
Curated in InnateDB. Organism: Homo sapiens.

NOTCH2 physically associates with FCER2 promoter (physical association). electrophoretic mobility supershift assay, mononuclear cell, peripheral blood, PMID 19995395